Type: peptide

Targets:
1. OT receptor [Oxtr] (agonist, full agonist; pKi 6.4; rat; PMID 17300166)
2. V1A receptor [Avpr1a] (agonist, full agonist; pKi 5.4; rat; PMID 17300166)
3. V1B receptor [Avpr1b] (agonist, full agonist; pKi 9.1; rat; PMID 17300166)
4. V2 receptor [Avpr2] (agonist, full agonist; pKi 6.3; rat; PMID 17300166)

Ligand: d[Cha4,Dab8]VP